Curated chemical-gene interactions, Comparative Toxicogenomics Database (part 16 of 18)
Organism: Rattus norvegicus

- schizandrin B inhibits the reaction [the compound results in increased expression of ZDHHC13 mRNA] (PMID 31150632)
- schizandrin B inhibits the reaction [the compound results in decreased expression of ZDHHC15 mRNA] (PMID 31150632)
- schizandrin B inhibits the reaction [the compound results in decreased expression of ZDHHC4 mRNA] (PMID 31150632)
- schizandrin B inhibits the reaction [the compound results in decreased expression of ZER1 mRNA] (PMID 31150632)
- schizandrin B inhibits the reaction [the compound results in increased expression of ZFAND2A mRNA] (PMID 31150632)
- schizandrin B inhibits the reaction [the compound results in decreased expression of ZFP213 mRNA] (PMID 31150632)
- schizandrin B inhibits the reaction [the compound results in increased expression of ZFP276 mRNA] (PMID 31150632)
- schizandrin B inhibits the reaction [the compound results in increased expression of ZFP280C mRNA] (PMID 31150632)
- schizandrin B inhibits the reaction [the compound results in decreased expression of ZFP395 mRNA] (PMID 31150632)
- schizandrin B inhibits the reaction [the compound results in decreased expression of ZFP467 mRNA] (PMID 31150632)
- schizandrin B inhibits the reaction [the compound results in increased expression of ZFP507 mRNA] (PMID 31150632)
- schizandrin B inhibits the reaction [the compound results in increased expression of ZFP57 mRNA] (PMID 31150632)
- schizandrin B inhibits the reaction [the compound results in increased expression of ZFP639 mRNA] (PMID 31150632)
- schizandrin B inhibits the reaction [the compound results in increased expression of ZFP64 mRNA] (PMID 31150632)
- schizandrin B inhibits the reaction [the compound results in increased expression of ZFP655 mRNA] (PMID 31150632)
- schizandrin B inhibits the reaction [the compound results in increased expression of ZFP668 mRNA] (PMID 31150632)
- schizandrin B inhibits the reaction [the compound results in decreased expression of ZFP69 mRNA] (PMID 31150632)
- schizandrin B inhibits the reaction [the compound results in increased expression of ZFP746 mRNA] (PMID 31150632)
- schizandrin B inhibits the reaction [the compound results in decreased expression of ZFP874B mRNA] (PMID 31150632)
- schizandrin B inhibits the reaction [the compound results in decreased expression of ZFYVE21 mRNA] (PMID 31150632)
- schizandrin B inhibits the reaction [the compound results in decreased expression of ZHX3 mRNA] (PMID 31150632)
- schizandrin B inhibits the reaction [the compound results in decreased expression of ZMAT1 mRNA] (PMID 31150632)
- schizandrin B inhibits the reaction [the compound results in increased expression of ZMAT3 mRNA] (PMID 31150632)
- schizandrin B inhibits the reaction [the compound results in decreased expression of ZMYM3 mRNA] (PMID 31150632)
- schizandrin B inhibits the reaction [the compound results in increased expression of ZMYND19 mRNA] (PMID 31150632)
- schizandrin B inhibits the reaction [the compound results in increased expression of ZSWIM8 mRNA] (PMID 31150632)
- schizandrin B inhibits the reaction [the compound results in increased expression of ZW10 mRNA] (PMID 31150632)
- schizandrin B inhibits the reaction [the compound results in increased expression of ZWINT mRNA] (PMID 31150632)

Effects on cell and tissue processes:
- the compound affects 4-hydroxyproline metabolic process, in Liver (PMID 23500774)
- puerarin inhibits the reaction [the compound affects 4-hydroxyproline metabolic process], in Liver (PMID 23500774)
- the compound results in increased activation of protein kinase B activity, in Hepatic Stellate Cells (PMID 27818223)
- hesperetin analog inhibits the reaction [the compound results in increased activation of protein kinase B activity], in Hepatic Stellate Cells (PMID 27818223)
- the compound results in increased aggressive behavior (PMID 39736447)
- the compound results in increased alkaline phosphatase activity, in Serum (PMID 26929000)
- the compound results in increased alkaline phosphatase activity, in Plasma (PMID 18989868)
- [Diethylnitrosamine co-treated with the compound] results in increased alkaline phosphatase activity, in Serum (PMID 29923357)
- diphenyldiselenide inhibits the reaction [the compound results in increased alkaline phosphatase activity], in Plasma (PMID 18989868)
- diphenyldiselenide inhibits the reaction [diphenyldiselenide inhibits the reaction [the compound results in increased alkaline phosphatase activity]], in Plasma (PMID 18989868)
- Plant Extracts inhibits the reaction [[Diethylnitrosamine co-treated with the compound] results in increased alkaline phosphatase activity], in Serum (PMID 29923357)
- Silymarin inhibits the reaction [[Diethylnitrosamine co-treated with the compound] results in increased alkaline phosphatase activity], in Serum (PMID 29923357)
- Telmisartan inhibits the reaction [the compound results in increased alkaline phosphatase activity], in Serum (PMID 26929000)
- thymoquinone inhibits the reaction [[Diethylnitrosamine co-treated with the compound] results in increased alkaline phosphatase activity], in Serum (PMID 29923357)
- 1,2,4-triazole analog inhibits the reaction [[Diethylnitrosamine co-treated with the compound] results in increased angiogenesis], in Liver (PMID 28693887)
- [Diethylnitrosamine co-treated with the compound] results in increased angiogenesis, in Liver (PMID 28693887)
- [the compound co-treated with Quercetin] results in increased apoptotic process, in Hepatic Stellate Cells (PMID 22989100)
- the compound results in increased aspartate catabolic process, in Serum (PMID 23500774)
- puerarin inhibits the reaction [the compound results in increased aspartate catabolic process], in Serum (PMID 23500774)
- [the compound co-treated with baicalein] results in increased autophagosome organization, in Hepatocytes (PMID 33779329)
- 3,7,11,15-tetramethyl-2,4,6,10,14-hexadecapentaenoic acid inhibits the reaction [the compound results in increased bilirubin transport], in Serum (PMID 1711115)
- the compound affects bilirubin transport, in Serum (PMID 29251412)
- [the compound affects bilirubin transport] which results in increased abundance of Bilirubin, in Serum (PMID 29251412)
- the compound results in increased bilirubin transport, in Serum (PMID 1711115)
- Limonene inhibits the reaction [the compound affects bilirubin transport], in Serum (PMID 29251412)
- Limonene inhibits the reaction [[the compound affects bilirubin transport] which results in increased abundance of Bilirubin], in Serum (PMID 29251412)
- [the compound results in increased detection of oxidative stress] which results in decreased catalase activity, in Liver (PMID 39736447)
- [[the compound results in increased detection of oxidative stress] which results in decreased catalase activity] which results in decreased activity of CAT protein, in Liver (PMID 39736447)
- [Methionine co-treated with Betaine co-treated with Choline co-treated with Folic Acid] inhibits the reaction [[[the compound results in increased detection of oxidative stress] which results in decreased catalase activity] which results in decreased activity of CAT protein], in Liver (PMID 39736447)
- the compound results in increased cell death, in Hepatocytes, Cells, Cultured (PMID 2840217)
- Disulfiram promotes the reaction [the compound results in increased cell death], in Hepatocytes, Cells, Cultured (PMID 2840217)
- Ditiocarb promotes the reaction [the compound results in increased cell death], in Hepatocytes, Cells, Cultured (PMID 2840217)
- the compound results in decreased cellular metabolic process, in Hepatocytes, Cells, Cultured (PMID 32956689)
- Silymarin inhibits the reaction [the compound results in decreased cellular metabolic process], in Hepatocytes, Cells, Cultured (PMID 32956689)
- Vildagliptin inhibits the reaction [the compound results in decreased cellular metabolic process], in Hepatocytes, Cells, Cultured (PMID 32956689)
- the compound results in increased cholesterol biosynthetic process, in Serum (PMID 26929000)
- Telmisartan inhibits the reaction [the compound results in increased cholesterol biosynthetic process], in Serum (PMID 26929000)
- [the compound affects cholesterol homeostasis] which results in decreased abundance of Cholesterol, HDL, in Serum (PMID 27185181)
- [the compound affects cholesterol homeostasis] which results in increased abundance of Cholesterol, LDL, in Serum (PMID 27185181)
- [the compound affects cholesterol homeostasis] which results in increased abundance of Cholesterol, VLDL, in Serum (PMID 27185181)
- the compound results in decreased cholesterol homeostasis, in Serum (PMID 27590029, 29129047, 29251412)
- the compound results in decreased cholesterol homeostasis, in Liver (PMID 29129047)
- [the compound results in decreased cholesterol homeostasis] which results in decreased abundance of Cholesterol, HDL, in Serum (PMID 29129047)
- [the compound results in decreased cholesterol homeostasis] which results in increased abundance of Cholesterol, in Serum (PMID 27590029, 29251412)
- [the compound results in decreased cholesterol homeostasis] which results in increased abundance of Cholesterol, in Liver (PMID 29129047)
- Colforsin inhibits the reaction [the compound results in decreased cholesterol homeostasis], in Serum (PMID 27590029)
- Colforsin inhibits the reaction [[the compound results in decreased cholesterol homeostasis] which results in increased abundance of Cholesterol], in Serum (PMID 27590029)
- esculetin inhibits the reaction [[the compound affects cholesterol homeostasis] which results in decreased abundance of Cholesterol, HDL], in Serum (PMID 27185181)
- esculetin inhibits the reaction [[the compound affects cholesterol homeostasis] which results in increased abundance of Cholesterol, LDL], in Serum (PMID 27185181)
- esculetin inhibits the reaction [[the compound affects cholesterol homeostasis] which results in increased abundance of Cholesterol, VLDL], in Serum (PMID 27185181)
- Hymecromone inhibits the reaction [[the compound affects cholesterol homeostasis] which results in increased abundance of Cholesterol, VLDL], in Serum (PMID 27185181)
- Limonene inhibits the reaction [the compound results in decreased cholesterol homeostasis], in Serum (PMID 29251412)
- Limonene inhibits the reaction [[the compound results in decreased cholesterol homeostasis] which results in increased abundance of Cholesterol], in Serum (PMID 29251412)
- Plant Extracts inhibits the reaction [the compound results in decreased cholesterol homeostasis], in Liver (PMID 29129047)
- Plant Extracts inhibits the reaction [the compound results in decreased cholesterol homeostasis], in Serum (PMID 29129047)
- Plant Extracts inhibits the reaction [[the compound results in decreased cholesterol homeostasis] which results in decreased abundance of Cholesterol, HDL], in Serum (PMID 29129047)
- Plant Extracts inhibits the reaction [[the compound results in decreased cholesterol homeostasis] which results in increased abundance of Cholesterol], in Liver (PMID 29129047)
- scoparone inhibits the reaction [[the compound affects cholesterol homeostasis] which results in decreased abundance of Cholesterol, HDL], in Serum (PMID 27185181)
- scoparone inhibits the reaction [[the compound affects cholesterol homeostasis] which results in increased abundance of Cholesterol], in Serum (PMID 27185181)
- scoparone inhibits the reaction [[the compound affects cholesterol homeostasis] which results in increased abundance of Cholesterol, LDL], in Serum (PMID 27185181)
- scoparone inhibits the reaction [[the compound affects cholesterol homeostasis] which results in increased abundance of Cholesterol, VLDL], in Serum (PMID 27185181)
- Silymarin inhibits the reaction [the compound results in decreased cholesterol homeostasis], in Liver (PMID 29129047)
- Silymarin inhibits the reaction [[the compound results in decreased cholesterol homeostasis] which results in increased abundance of Cholesterol], in Liver (PMID 29129047)
- the compound affects cholesterol metabolic process, in Plasma (PMID 23374533, 37009719)
- [the compound affects cholesterol metabolic process] which results in increased abundance of Cholesterol, in Plasma (PMID 23374533, 37009719)
- [Folic Acid co-treated with Melatonin] inhibits the reaction [[the compound affects cholesterol metabolic process] which results in increased abundance of Cholesterol], in Plasma (PMID 23374533)
- Melatonin inhibits the reaction [[the compound affects cholesterol metabolic process] which results in increased abundance of Cholesterol], in Plasma (PMID 23374533)
- [raspberry ketone co-treated with Resveratrol] inhibits the reaction [[the compound affects cholesterol metabolic process] which results in increased abundance of Cholesterol], in Plasma (PMID 37009719)
- raspberry ketone inhibits the reaction [[the compound affects cholesterol metabolic process] which results in increased abundance of Cholesterol], in Plasma (PMID 37009719)
- Resveratrol inhibits the reaction [[the compound affects cholesterol metabolic process] which results in increased abundance of Cholesterol], in Plasma (PMID 37009719)
- the compound affects chromatin organization, in Hepatocytes (PMID 33779329)
- the compound results in increased collagen biosynthetic process, in Liver (PMID 26882442)
- Melatonin inhibits the reaction [the compound results in increased collagen biosynthetic process], in Liver (PMID 26882442)
- the compound results in increased collagen fibril organization, in Liver (PMID 25852135, 29233029, 32633567)
- crocin inhibits the reaction [the compound results in increased collagen fibril organization], in Liver (PMID 32633567)
- [Methionine co-treated with Betaine co-treated with Choline co-treated with Folic Acid] inhibits the reaction [the compound results in increased collagen fibril organization], in Liver (PMID 39736447)
- theanine inhibits the reaction [the compound results in increased collagen fibril organization], in Liver (PMID 25852135)
- Thioctic Acid inhibits the reaction [the compound results in increased collagen fibril organization], in Liver (PMID 29233029)
- the compound affects collagen metabolic process, in Liver (PMID 23500774, 25852135)
- [the compound affects collagen metabolic process] which results in increased abundance of Hydroxyproline, in Liver (PMID 25852135)
- puerarin inhibits the reaction [the compound affects collagen metabolic process], in Liver (PMID 23500774)
- theanine inhibits the reaction [[the compound affects collagen metabolic process] which results in increased abundance of Hydroxyproline], in Liver (PMID 25852135)
- Anthocyanins inhibits the reaction [the compound affects creatinine metabolic process], in Serum (PMID 30825423)
- the compound affects creatinine metabolic process, in Serum (PMID 30825423)
- [Diethylnitrosamine co-treated with the compound] affects creatinine metabolic process, in Serum (PMID 29923357)
- Plant Extracts inhibits the reaction [[Diethylnitrosamine co-treated with the compound] affects creatinine metabolic process], in Serum (PMID 29923357)
- Silymarin inhibits the reaction [[Diethylnitrosamine co-treated with the compound] affects creatinine metabolic process], in Serum (PMID 29923357)
- thymoquinone inhibits the reaction [[Diethylnitrosamine co-treated with the compound] affects creatinine metabolic process], in Serum (PMID 29923357)
- the compound results in increased cysteine-type peptidase activity, in Liver (PMID 32633567)
- crocin inhibits the reaction [the compound results in increased cysteine-type peptidase activity], in Liver (PMID 32633567)
- the compound results in increased D-alanine:2-oxoglutarate aminotransferase activity, in Liver (PMID 26062544)
- Rutin inhibits the reaction [the compound results in increased D-alanine:2-oxoglutarate aminotransferase activity], in Liver (PMID 26062544)
- boldine inhibits the reaction [[the compound results in increased detection of oxidative stress] which results in increased abundance of Malondialdehyde], in Liver (PMID 38500399)
- the compound results in increased detection of oxidative stress, in Liver (PMID 25852135, 38500399, 39736447)
- the compound results in increased detection of oxidative stress (PMID 37009719)
- [the compound results in increased detection of oxidative stress] which results in decreased abundance of Glutathione (PMID 37009719)
- [the compound results in increased detection of oxidative stress] which results in decreased abundance of Glutathione, in Liver (PMID 25852135, 39736447)
- [the compound results in increased detection of oxidative stress] which results in decreased superoxide dismutase activity, in Liver (PMID 39736447)
- [the compound results in increased detection of oxidative stress] which results in increased abundance of Malondialdehyde (PMID 37009719)
- [the compound results in increased detection of oxidative stress] which results in increased abundance of Malondialdehyde, in Liver (PMID 25852135, 38500399, 39736447)
- [the compound results in increased detection of oxidative stress] which results in increased abundance of Nitrites, in Liver (PMID 39736447)
- [Methionine co-treated with Betaine co-treated with Choline co-treated with Folic Acid] inhibits the reaction [[the compound results in increased detection of oxidative stress] which results in decreased abundance of Glutathione], in Liver (PMID 39736447)
- [Methionine co-treated with Betaine co-treated with Choline co-treated with Folic Acid] inhibits the reaction [[the compound results in increased detection of oxidative stress] which results in decreased superoxide dismutase activity], in Liver (PMID 39736447)
- [Methionine co-treated with Betaine co-treated with Choline co-treated with Folic Acid] inhibits the reaction [[the compound results in increased detection of oxidative stress] which results in increased abundance of Malondialdehyde], in Liver (PMID 39736447)
- [Methionine co-treated with Betaine co-treated with Choline co-treated with Folic Acid] inhibits the reaction [[the compound results in increased detection of oxidative stress] which results in increased abundance of Nitrites], in Liver (PMID 39736447)
- [raspberry ketone co-treated with Resveratrol] inhibits the reaction [[the compound results in increased detection of oxidative stress] which results in decreased abundance of Glutathione] (PMID 37009719)
- raspberry ketone inhibits the reaction [[the compound results in increased detection of oxidative stress] which results in decreased abundance of Glutathione] (PMID 37009719)
- raspberry ketone inhibits the reaction [[the compound results in increased detection of oxidative stress] which results in increased abundance of Malondialdehyde] (PMID 37009719)
- Resveratrol inhibits the reaction [[the compound results in increased detection of oxidative stress] which results in decreased abundance of Glutathione] (PMID 37009719)
- Resveratrol inhibits the reaction [[the compound results in increased detection of oxidative stress] which results in increased abundance of Malondialdehyde] (PMID 37009719)
- Silymarin inhibits the reaction [[the compound results in increased detection of oxidative stress] which results in increased abundance of Malondialdehyde], in Liver (PMID 38500399)
- theanine inhibits the reaction [[the compound results in increased detection of oxidative stress] which results in decreased abundance of Glutathione], in Liver (PMID 25852135)
- theanine inhibits the reaction [[the compound results in increased detection of oxidative stress] which results in increased abundance of Malondialdehyde], in Liver (PMID 25852135)
- the compound results in increased D-glutamyltransferase activity, in Plasma (PMID 18989868)
- [diphenyldiselenide co-treated with diphenyldiselenide] promotes the reaction [the compound results in increased D-glutamyltransferase activity], in Plasma (PMID 18989868)
- boldine inhibits the reaction [the compound results in increased DNA catabolic process, endonucleolytic], in Liver (PMID 38500399)
- the compound results in increased DNA catabolic process, endonucleolytic, in Liver (PMID 30578595, 38500399)
- Oils, Volatile inhibits the reaction [the compound results in increased DNA catabolic process, endonucleolytic], in Liver (PMID 30578595)
- Silymarin inhibits the reaction [the compound results in increased DNA catabolic process, endonucleolytic], in Liver (PMID 38500399)
- the compound results in increased DNA metabolic process, in Kidney (PMID 24975872)
- [the compound results in increased DNA metabolic process] which results in increased abundance of 8-Hydroxy-2'-Deoxyguanosine, in Kidney (PMID 24975872)
- puerarin inhibits the reaction [the compound results in increased DNA metabolic process], in Kidney (PMID 24975872)
- puerarin inhibits the reaction [[the compound results in increased DNA metabolic process] which results in increased abundance of 8-Hydroxy-2'-Deoxyguanosine], in Kidney (PMID 24975872)
- the compound results in increased DNA modification, in Liver (PMID 29129047)
- [the compound results in increased DNA modification] which results in increased abundance of 8-Hydroxy-2'-Deoxyguanosine, in Liver (PMID 29129047)
- Plant Extracts inhibits the reaction [the compound results in increased DNA modification], in Liver (PMID 29129047)
- Plant Extracts inhibits the reaction [[the compound results in increased DNA modification] which results in increased abundance of 8-Hydroxy-2'-Deoxyguanosine], in Liver (PMID 29129047)
- Silymarin inhibits the reaction [the compound results in increased DNA modification], in Liver (PMID 29129047)
- Silymarin inhibits the reaction [[the compound results in increased DNA modification] which results in increased abundance of 8-Hydroxy-2'-Deoxyguanosine], in Liver (PMID 29129047)
- the compound results in decreased endoplasmic reticulum organization, in Hepatocytes (PMID 33779329)
- Boron inhibits the reaction [the compound results in increased extracellular matrix assembly], in Liver (PMID 38500399)
- the compound results in increased extracellular matrix assembly, in Liver (PMID 38500399)
- Silymarin inhibits the reaction [the compound results in increased extracellular matrix assembly], in Liver (PMID 38500399)
- the compound affects extracellular matrix organization, in Liver (PMID 23500774)
- puerarin inhibits the reaction [the compound affects extracellular matrix organization], in Liver (PMID 23500774)
- the compound results in decreased glucuronosyltransferase activity, in Microsomes, Liver (PMID 32380060)
- [the compound results in decreased glucuronosyltransferase activity] which results in decreased glucuronidation of Estradiol, in Microsomes, Liver (PMID 32380060)
- [the compound results in decreased glucuronosyltransferase activity] which results in decreased glucuronidation of Hymecromone, in Microsomes, Liver (PMID 32380060)
- the compound results in increased glutamate dehydrogenase (NAD+) activity, in Serum (PMID 26882442)
- Melatonin inhibits the reaction [the compound results in increased glutamate dehydrogenase (NAD+) activity], in Serum (PMID 26882442)
- 1,2,4-triazole analog inhibits the reaction [[Diethylnitrosamine co-treated with the compound] results in decreased glutathione biosynthetic process], in Liver (PMID 28693887)
- [the compound co-treated with Diethylnitrosamine] results in decreased glutathione biosynthetic process, in Liver (PMID 28935427)
- the compound results in decreased glutathione biosynthetic process, in Liver (PMID 24144775, 26882442, 26929000)
- the compound results in decreased glutathione biosynthetic process, in Kidney (PMID 25899501, 30825423)
- the compound results in increased glutathione biosynthetic process, in Liver (PMID 24293383)
- crocin inhibits the reaction [the compound results in decreased glutathione biosynthetic process], in Kidney (PMID 25899501)
- diallyl disulfide inhibits the reaction [the compound results in increased glutathione biosynthetic process], in Liver (PMID 24293383)
- [Diethylnitrosamine co-treated with the compound] results in decreased glutathione biosynthetic process, in Liver (PMID 28693887, 29923357)
- Fish Oils inhibits the reaction [the compound results in decreased glutathione biosynthetic process], in Liver (PMID 24144775)
- Hesperidin inhibits the reaction [[the compound co-treated with Diethylnitrosamine] results in decreased glutathione biosynthetic process], in Liver (PMID 28935427)
- [Ketoconazole co-treated with the compound] results in increased glutathione biosynthetic process, in Liver (PMID 31168027)
- [[Ketoconazole co-treated with the compound] results in increased glutathione biosynthetic process] which results in increased abundance of Glutathione, in Liver (PMID 31168027)
- Melatonin inhibits the reaction [the compound results in increased glutathione biosynthetic process], in Liver (PMID 26882442)
- olmesartan inhibits the reaction [Fish Oils inhibits the reaction [the compound results in decreased glutathione biosynthetic process]], in Liver (PMID 24144775)
- Plant Extracts inhibits the reaction [[Diethylnitrosamine co-treated with the compound] results in decreased glutathione biosynthetic process], in Liver (PMID 29923357)
- schizandrin B inhibits the reaction [the compound results in decreased glutathione biosynthetic process], in Liver (PMID 31150632)
- Telmisartan inhibits the reaction [the compound results in decreased glutathione biosynthetic process], in Liver (PMID 26929000)
- thymoquinone inhibits the reaction [[Diethylnitrosamine co-treated with the compound] results in decreased glutathione biosynthetic process], in Liver (PMID 29923357)
- the compound results in increased glutathione derivative biosynthetic process, in Liver (PMID 31168027)
- [the compound results in increased glutathione derivative biosynthetic process] which results in increased abundance of Glutathione Disulfide, in Liver (PMID 31168027)
- Ketoconazole inhibits the reaction [the compound results in increased glutathione derivative biosynthetic process], in Liver (PMID 31168027)
- Ketoconazole inhibits the reaction [[the compound results in increased glutathione derivative biosynthetic process] which results in increased abundance of Glutathione Disulfide], in Liver (PMID 31168027)
- [Aspirin co-treated with the compound] results in increased glutathione metabolic process, in Liver (PMID 21360558)
- [[Aspirin co-treated with the compound] results in increased glutathione metabolic process] which results in increased abundance of Glutathione, in Liver (PMID 21360558)
- the compound affects glutathione metabolic process, in Liver (PMID 23374533, 25410024, 27590029)
- the compound affects glutathione metabolic process, in Testis (PMID 35236242)
- [the compound affects glutathione metabolic process] which results in decreased abundance of Glutathione, in Liver (PMID 23374533, 25410024, 27590029)
- [the compound affects glutathione metabolic process] which results in decreased abundance of Glutathione, in Testis (PMID 35236242)
- the compound results in decreased glutathione metabolic process, in Kidney (PMID 24975872)
- [the compound results in decreased glutathione metabolic process] which results in decreased abundance of Glutathione, in Kidney (PMID 24975872)
- the compound results in increased glutathione metabolic process, in Liver (PMID 21360558, 29129047, 30578595)
- [the compound results in increased glutathione metabolic process] which results in decreased abundance of Glutathione, in Liver (PMID 29129047, 30578595, 30703375)
- [the compound results in increased glutathione metabolic process] which results in increased abundance of Glutathione Disulfide, in Liver (PMID 21360558)
- Colforsin inhibits the reaction [the compound affects glutathione metabolic process], in Liver (PMID 27590029)
- Colforsin inhibits the reaction [[the compound affects glutathione metabolic process] which results in decreased abundance of Glutathione], in Liver (PMID 27590029)
- Dimethyl Fumarate inhibits the reaction [the compound results in increased glutathione metabolic process], in Liver (PMID 30703375)
- Dimethyl Fumarate inhibits the reaction [[the compound results in increased glutathione metabolic process] which results in decreased abundance of Glutathione], in Liver (PMID 30703375)
- Ellagic Acid inhibits the reaction [[the compound affects glutathione metabolic process] which results in decreased abundance of Glutathione], in Testis (PMID 35236242)
- [Ibuprofen co-treated with the compound] results in increased glutathione metabolic process, in Liver (PMID 21360558)
- [[Ibuprofen co-treated with the compound] results in increased glutathione metabolic process] which results in increased abundance of Glutathione, in Liver (PMID 21360558)

Compound: Carbon Tetrachloride (MeSH D002251)
